Smallbone2013 - Yeast metabolic model with modular rate law (BioModels BIOMD0000000472): Tyrosine metabolism
Organism: Saccharomyces cerevisiae S288C
1 reaction.
The model assigns no subsystems; reactions are grouped by the KEGG pathway of their KEGG reaction, so a group may be only a fragment of its pathway.

- 3-(4-hydroxyphenyl)pyruvate + L-glutamate ⇌ 2-oxoglutarate + L-tyrosine in the cell. tyrosine transaminase, no gene assigned.